An enzyme

Reaction:
- carboxymethyloxysuccinate = fumarate + glycolate

Reactions in KEGG:
- Carboxymethyloxysuccinate <=> Fumarate + Glycolate (R01336)

Substrates:
- carboxymethyloxysuccinate

Products:
- fumarate; glycolate

The enzyme described above: carboxymethyloxysuccinate lyase
EC 4.2.99.12
Class: Lyases > Carbon-oxygen lyases > Other carbon-oxygen lyases
Systematic name: carboxymethyloxysuccinate glycolate-lyase (fumarate-forming)
Also called: carbon-oxygen lyase; carboxymethyloxysuccinate glycolate-lyase

History:
- EC 4.2.99.12 created 1976

References:
- Peterson D and Llaneza J. Identification of a carbon-oxygen lyase activity cleaving the ether linkage in carboxymethyloxysuccinic acid. Arch Biochem Biophys 162:135-46 (1974) PMID:4831330
